Pathway figure: Fueling reactions and amino acid biosynthetic pathways in E
Paper: Metabolic efficiency and amino acid composition in the proteomes of Escherichia coli and Bacillus subtilis. Hiroshi Akashi, et al. Proc Natl Acad Sci U S A. 2002 Mar 19;99(6):3695-3700. PMC122586, F1

Caption: Fueling reactions and amino acid biosynthetic pathways in E. coli. Fueling reactions and amino acid biosynthetic pathways are shown as black and blue arrows, respectively. Abbreviations for precursor metabolites are given in Table . The numbers of arrows do not reflect the numbers of steps in the biosynthetic pathways. The major anapleurotic pathway, which replenishes oxaloacetate (oaa) in the tricarboxylic acid (TCA) cycle, is shown in yellow.
